A KEGG ortholog group

Pathways:
Cardiac muscle contraction (map04260)
Adrenergic signaling in cardiomyocytes (map04261)
Motor proteins (map04814)
Cytoskeleton in muscle cells (map04820)
Pathways in cancer (map05200)
Thyroid cancer (map05216)
Hypertrophic cardiomyopathy (map05410)
Dilated cardiomyopathy (map05414)

Diseases:
Thyroid cancer (H00032)
Nemaline myopathy (H00698)
Congenital fiber type disproportion (H00701)
Cap myopathy (H00702)
Congenital myopathy (H01810)

Functional classification:
KEGG Orthology (KO) > Brite Hierarchies > Protein families: signaling and cellular processes > Cytoskeleton proteins
Cytoskeleton proteins > Eukaryotic cytoskeleton proteins > Actin filaments / Microfilaments > Actin-binding proteins > Tropomyosins

The ortholog described above: tropomyosin 3
KEGG ortholog K09290
Symbol: TPM3

Genes in model organisms:
Homo sapiens (human): TPM3
Mus musculus (house mouse): Tpm3
Rattus norvegicus (rat): Tpm3
Danio rerio (zebrafish): tpm3

Cross-references:
GO: 0005862

References:
Perry SV. Vertebrate tropomyosin: distribution, properties and function. J Muscle Res Cell Motil 22:5-49 (2001) doi:10.1023/A:1010303732441
Reinach FC and MacLeod AR. Tissue-specific expression of the human tropomyosin gene involved in the generation of the trk oncogene. Nature 322:648-50 (1986) PMID:3018581
